MNXR204822: reaction in the MetaNetX namespace

Reaction: beta-D-fructose 1,6-bisphosphate (MNXM1364229) + H(+) (MNXM1) + ADP (MNXM40333) = D-Fructose 1-phosphate (MNXM1560609) + ATP (MNXM3)
Mass and charge balanced.

The same reaction in each source database:
- VMH FRUK: ATP + D-Fructose 1-phosphate => h + ADP + D-Fructose 1,6-bisphosphate
